# MAP2K2
Type: protein
Organism: Homo sapiens
Identifier: P36507
Protein name: Dual specificity mitogen-activated protein kinase kinase 2

Targets:
MAP2K2 up-regulates PPARG by binding. PMID 18596912
MAP2K2 up-regulates the activity of ERK1/2 (protein family) by phosphorylation. PMID 11730323
MAP2K2 up-regulates ERK1/2 (protein family) by phosphorylation. PMID 11971971
MAP2K2 up-regulates Gbeta (protein family) by phosphorylation. PMID 1411546
MAP2K2 up-regulates the activity of MAPK1 by phosphorylation. PMID 11730323
MAP2K2 up-regulates MAPK1 by phosphorylation at Thr185, Tyr187. PMID 11971971
MAP2K2 up-regulates MAPK3 by phosphorylation at Thr202, Tyr204. PMID 1411546
MAP2K2 up-regulates the activity of MAPK3 by phosphorylation. PMID 11730323
MAP2K2 down-regulates the activity of CASP9 by phosphorylation at Thr125. PMID 12792650